CPSF4: pathway-derived functional interactions
Reactome functional interaction network. Organism: Homo sapiens.

- CPSF4 is acted on by [activation, same complex, shared input] CSTF2, CSTF3.
- CPSF4 is acted on by [activation] AAAS, NDC1, NUP107, NUP133, NUP153, NUP155, NUP160, NUP188, NUP205, NUP210, NUP214, NUP35, NUP37, NUP42, NUP43, NUP50, NUP54, NUP58, NUP62, NUP85, NUP88, NUP93, NUP98, POM121, POM121C, RAE1, RANBP2, SEC13, SEH1L, TPR.
- CPSF4 is acted on by [catalysis, same complex, shared input] CLP1, CPSF6, CPSF7, NUDT21, PCF11.
- CPSF4 is functionally linked, without direction, to [same complex, shared input] ALYREF, CHTOP, CSTF1, CSTF2T, DDX39A, DDX39B, NCBP1, NCBP2, PABPN1, PAPOLA, POLDIP3, SARNP, THOC1, THOC2, THOC3, THOC5, THOC6, THOC7, ZC3H11A.
- CPSF4 is functionally linked, without direction, to [same complex] AQR, BCAS2, BUD31, CASC3, CCAR1, CD2BP2, CDC40, CDC5L, CHERP, CPSF1, CPSF2, CPSF3, CRNKL1, CTNNBL1, CWC15, CWC22, CWC25, CWC27, DDX23, DDX42, DDX46, DDX5, DHX15, DHX16, DHX38, DHX9, DNAJC8, EFTUD2, EIF4A3, ELAVL1, ELAVL2, FIP1L1, FUS, GPKOW, GTF2F1, GTF2F2, HNRNPA0, HNRNPA1, HNRNPA2B1, HNRNPA3, HNRNPC, HNRNPD, HNRNPF, HNRNPH1, HNRNPH2, HNRNPK, HNRNPL, HNRNPM, HNRNPR, HNRNPU, HNRNPUL1, HSPA8, ISY1, MAGOH, MAGOHB, PCBP1, PCBP2, PHF5A, PLRG1, POLR2A, POLR2B, POLR2C, POLR2D, POLR2E, POLR2F, POLR2G, POLR2H, POLR2I, POLR2J, POLR2K, POLR2L, PPIE, PPIL1, PQBP1, PRCC, PRPF19, PRPF6, PRPF8, PTBP1, PUF60, RBM17, RBM22, RBM5, RBM8A, RBMX, RNPS1, SF3A1, SF3A2, SF3A3, SF3B1, SF3B2, SF3B3, SF3B4, SF3B5, SF3B6, SLU7, SMNDC1, SNRNP200, SNRNP40, SNRPA1, SNRPB, SNRPB2, SNRPD1, SNRPD2, SNRPD3, SNRPE, SNRPF, SNRPG, SNRPN, SNW1, SRRM1, SRRM2, SRRT, SRSF1, SRSF11, SRSF2, SRSF3, SRSF4, SRSF5, SRSF6, SRSF7, SRSF9, SUGP1, SYMPK, TSEN15, TSEN2, TSEN34, TSEN54, TXNL4A, U2AF1, U2AF1L4, U2AF2, U2SURP, UPF3B, WBP11, WDR33, XAB2, YBX1.
- CPSF4 is functionally linked, without direction, to [shared input] NXF1.